# C1b-C1x:O1a+*-*+O2x:C1b-C1x; O1a-O2x:*-C1x:C1b-C1x
KEGG reaction class RC01477 (atom-type changes at the reaction centre, the different atoms and the matched atoms)

Substrate-product pairs
  Ethylene glycol / Ethylene oxide

Reactions
  Ethylene oxide + H2O <=> Ethylene glycol (R05842)

Pathways
  Chloroalkane and chloroalkene degradation (rn00625)
  Metabolic pathways (rn01100)
  Microbial metabolism in diverse environments (rn01120)

Orthologs
  soluble epoxide hydrolase / lipid-phosphate phosphatase [EC:3.3.2.10 3.1.3.76] (K08726)
